# FGF1
Organism: Homo sapiens

Complexes listed under this subunit:
1. FGF1, FGFR3 [PDB; PDB:1ry7]
2. FGF1 x2, S100A13 x2 [PDB; PDB:2ki4]
3. FGF1 x2, FGFR2 x2 [PDB; PDB:3ojm, PDB:1djs, PDB:1e0o, PDB:4j23, PDB:3cu1, PDB:3oj2]
4. FGF1 x6 [PDB; PDB:1jt3, PDB:4qbc, PDB:1axm, PDB:1k5u, PDB:1q04, PDB:2hwa, PDB:4xki, PDB:1jy0]